Reaction: NAD+ + R-(+)-cis-Verbenol <-> NADH + H+ + Verbenone (SABIO-RK)
MetaNetX Reaction: MNXR130004

Drosophila lebanonensis: alcohol dehydrogenase (EC 1.1.1.1).
  NAD+ + R-(+)-cis-Verbenol => NADH + Verbenone + H+; recombinant; pH 9.5, 23.5 °C; Km(R-(+)-cis-Verbenol) 0.0012 M, kcat/Km(R-(+)-cis-Verbenol) 5900 M^-1 s^-1, concentration(NAD+) 0.0005 M, kcat 7.1 s^-1, concentration(R-(+)-cis-Verbenol) 5e-05 to 0.1 M